A glycan

## Properties
- Mass: 1559.4
- Composition: (GlcNAc)2 (Man)7

The glycan described above: (GlcNAc)2 (Man)7
KEGG glycan G05061

## Cross-references
- CCSD
- GlyTouCan: G04662JQ
- JCGGDB: JCGG-STR011385
